pathway: Naphthalene degradation

ModelSEED model template for mycobacteria. Each reaction is followed by the functional roles that bring it into a model.

H2O + NAD + Salicylaldehyde <=> NADH + 2 H+ + SALC (rxn02107; conditional)
NADH + O2 + H+ + SALC <=> H2O + NAD + Gentisate (rxn07523; conditional)
NADH + O2 + H+ + Naphthalene <=> NAD + cis-1,2-Dihydronaphthalene-1,2-diol (rxn02125; conditional)
NAD + cis-1,2-Dihydronaphthalene-1,2-diol <=> NADH + H+ + 1,2-Naphthalenediol (rxn02877; conditional)
O2 + 1,2-Naphthalenediol <=> H+ + 2-Hydroxychromene-2-carboxylate (rxn02878; conditional)
  requires: 1,2-dihydroxynaphthalene dioxygenase (EC 1.13.11.56)
Fumarate + 2-Methylnaphthalene => Naphthyl-2-methyl-succinic acid (rxn04712; conditional)
  requires: Spore photoproduct lyase (EC 4.1.99.-)
Succinyl-CoA + Naphthyl-2-methyl-succinic acid <=> Succinate + Naphthyl-2-methyl-succinyl-CoA (rxn04713; conditional)
  requires: Acetyl-CoA:acetoacetyl-CoA transferase, alpha subunit (EC 2.8.3.8) AND Acetyl-CoA:acetoacetyl-CoA transferase, beta subunit (EC 2.8.3.8)
H2O + Naphthyl-2-methylene-succinyl-CoA <=> Naphthyl-2-hydroxymethyl-succinyl CoA (rxn04715; conditional)
CoA + Naphthyl-2-oxomethyl-succinyl-CoA <=> Succinyl-CoA + 2-Naphthoyl-CoA (rxn04717; conditional)
H2O + 2-Naphthoyl-CoA <=> CoA + H+ + 2-Naphthoic acid (rxn07671; conditional)
NADH + O2 + H+ + 1-Methylnaphthalene <=> NAD + cis-1,2-Dihydroxy-1,2-dihydro-8-methylnaphthalene (rxn04718; conditional)
NAD + cis-1,2-Dihydroxy-1,2-dihydro-8-methylnaphthalene <=> NADH + H+ + 1,2-Dihydroxy-8-methylnaphthalene (rxn04719; conditional)
O2 + 1,2-Dihydroxy-8-methylnaphthalene <=> H+ + 2-Hydroxy-8-methylchromene-2-carboxylate (rxn04720; gapfilling)
2-Hydroxy-8-methylchromene-2-carboxylate <=> 2-Hydroxy-3-methylbenzalpyruvate (rxn04721; conditional)
H2O + 2-Hydroxy-3-methylbenzalpyruvate <=> Pyruvate + 3-Methylsalicylaldehyde (rxn04722; conditional)
Pyruvate + Salicylaldehyde <=> H2O + trans-O-Hydroxybenzylidenepyruvate (rxn03484; conditional)
trans-O-Hydroxybenzylidenepyruvate <=> 2-Hydroxychromene-2-carboxylate (rxn03485; conditional)
NADH + O2 + H+ + 1-Methylnaphthalene <=> H2O + NAD + 1-Naphthalenemethanol (rxn04725; conditional)
NAD + 1-Naphthalenemethanol <=> NADH + H+ + 1-Naphthaldehyde (rxn04726; conditional)
  requires: alcohol dehydrogenase (EC 1.1.1.1)
H2O + NAD + 1-Naphthaldehyde <=> NADH + 2 H+ + 1-Naphthoic acid (rxn04727; conditional)
NADH + O2 + H+ + 1-Naphthoic acid <=> NAD + cis-1,2-Dihydroxy-1,2-dihydro-8-carboxynaphthalene (rxn04728; conditional)
O2 + 1,2-Dihydroxy-8-carboxynaphthalene <=> H+ + 2-Carboxy-2-hydroxy-8-carboxychromene (rxn04730; gapfilling)
2-Carboxy-2-hydroxy-8-carboxychromene <=> 2-Hydroxy-3-carboxybenzalpyruvate (rxn04731; conditional)
H2O + 2-Hydroxy-3-carboxybenzalpyruvate <=> Pyruvate + 3-Formylsalicylic acid (rxn04732; conditional)
H2O + O2 + 3-Formylsalicylic acid <=> H2O2 + H+ + 2-Hydroxyisophthalic acid (rxn04733; conditional)
H+ + 2-Hydroxyisophthalic acid <=> CO2 + SALC (rxn04734; conditional)
NADPH + O2 + H+ + SALC <=> H2O + NADP + Gentisate (rxn07524; conditional)
NADH + O2 + H+ + 2-Methylnaphthalene <=> H2O + NAD + (2-Naphthyl)methanol (rxn04735; conditional)
NAD + (2-Naphthyl)methanol <=> NADH + H+ + 2-Naphthaldehyde (rxn04736; conditional)
  requires: alcohol dehydrogenase (EC 1.1.1.1)
H2O + NAD + 2-Naphthaldehyde <=> NADH + 2 H+ + 2-Naphthoic acid (rxn04737; conditional)
2-Hydroxy-7-hydroxymethylchromene-2-carboxylate <=> 2-Hydroxy-4-hydroxymethylbenzalpyruvate (rxn04742; conditional)
H2O + 2-Hydroxy-4-hydroxymethylbenzalpyruvate <=> Pyruvate + 4-Hydroxymethylsalicylaldehyde (rxn04743; conditional)
H2O + NAD + 4-Hydroxymethylsalicylaldehyde <=> NADH + 2 H+ + 4-Hydroxymethylsalicylate (rxn04744; conditional)
NADH + O2 + 2 H+ + 4-Hydroxymethylsalicylate => H2O + NAD + CO2 + 4-Hydroxymethylcatechol (rxn04745; conditional)
  requires: Salicylate hydroxylase (EC 1.14.13.1)
NADH + O2 + H+ + 2-Methylnaphthalene <=> NAD + cis-1,2-Dihydroxy-1,2-dihydro-7-methylnaphthalene (rxn04746; conditional)
NADH + O2 + 2 H+ + m-Cresotic acid => H2O + NAD + CO2 + 4-Methylcatechol (rxn04748; conditional)
  requires: Salicylate hydroxylase (EC 1.14.13.1)
O2 + 1,2-Dihydroxynaphthalene-6-sulfonate <=> H+ + (Z)-4-(2-Hydroxy-5-sulfonatophenyl)-2-oxo-3-butenoate (rxn07498; gapfilling)
2 H2O + (Z)-4-(2-Hydroxy-5-sulfonatophenyl)-2-oxo-3-butenoate => Pyruvate + 3 H+ + 5-Sulfosalicylate (rxn15698; gapfilling)
H2O + NAD + 3-Methylsalicylaldehyde <=> NADH + 2 H+ + 3-Methylsalicylate (rxn04723; conditional)
NADH + O2 + 2 H+ + 3-Methylsalicylate => H2O + NAD + CO2 + 3-Methylcatechol (rxn04724; conditional)
  requires: Salicylate hydroxylase (EC 1.14.13.1)
NADH + O2 + H+ + (2-Naphthyl)methanol <=> NAD + cis-1,2-Dihydroxy-1,2-dihydro-7-hydroxymethylnaphthalene (rxn04739; conditional)
NAD + cis-1,2-Dihydroxy-1,2-dihydro-7-hydroxymethylnaphthalene <=> NADH + H+ + 1,2-Dihydroxy-7-hydroxymethylnaphthalene (rxn04740; conditional)
O2 + 1,2-Dihydroxy-7-hydroxymethylnaphthalene <=> H+ + 2-Hydroxy-7-hydroxymethylchromene-2-carboxylate (rxn04741; gapfilling)